Organism: Homo sapiens
Source: iPTMnet

Substrates (phosphorylation sites) (2):
- EIF3F (eukaryotic translation initiation factor 3 subunit F): S46 (HPRD); PMID 12446680
- PAK1 (p21 (RAC1) activated kinase 1): S174 (SIGNOR); PMID 19520772

Enzyme: CDK19 (cyclin dependent kinase 19)
